MNXR147721: CTP:N-acylneuraminate cytidylyltransferase

Reaction: CTP (MNXM1103718) + N-Acylneuraminate (MNXM731946) = diphosphate (MNXM11) + CMP-N-acylneuraminate (MNXM733194)
Not balanced or not checked.
EC numbers: 2.7.7.43 (N-acylneuraminate cytidylyltransferase)

The same reaction in each source database:
- ModelSEED rxn01892 (CTP:N-acylneuraminate cytidylyltransferase; R02599): CTP + N-Acylneuraminate = PPi + H+ + CMP-N-acylneuraminate
